MNXR134839: b-ketoacyl synthetase (Iso-C17:0)

Reaction: 6 malonyl-CoA (MNXM1106093) + 3-methylbutanoyl-CoA (MNXM1363975) + 12 NADPH (MNXM738702) = 6 CO2 (MNXM13) + 12 NADP(+) (MNXM5) + 7 CoA (MNXM727276) + fa11 (MNXM734130) + 5 H2O (WATER)
Not balanced or not checked.
Compounds:
- malonyl-CoA (MNXM1106093; chebi:57384), C24H33N7O19P3S, charge -5, SMILES CC(C)(COP(=O)([O-])OP(=O)([O-])OC[C@H]1O[C@@H](N2C=NC3=C2N=CN=C3N)[C@H](O)[C@@H]1OP(=O)([O-])[O-])[C@@H](O)C(=O)NCCC(=O)NCCSC(=O)CC(=O)[O-]
- 3-methylbutanoyl-CoA (MNXM1363975; chebi:57345), C26H40N7O17P3S, charge -4, SMILES CC(C)CC(=O)SCCNC(=O)CCNC(=O)[C@H](O)C(C)(C)COP(=O)([O-])OP(=O)([O-])OC[C@H]1O[C@@H](N2C=NC3=C2N=CN=C3N)[C@H](O)[C@@H]1OP(=O)([O-])[O-]
- NADPH (MNXM738702; chebi:57783), C21H26N7O17P3, charge -4, SMILES NC(=O)C1=CN([C@@H]2O[C@H](COP(=O)([O-])OP(=O)([O-])OC[C@H]3O[C@@H](N4C=NC5=C4N=CN=C5N)[C@H](OP(=O)([O-])[O-])[C@@H]3O)[C@@H](O)[C@H]2O)C=CC1
- CO2 (MNXM13; chebi:16526), CO2, charge 0, SMILES O=C=O
- NADP(+) (MNXM5; chebi:58349), C21H25N7O17P3, charge -3, SMILES NC(=O)C1=CC=C[N+]([C@@H]2O[C@H](COP(=O)([O-])OP(=O)([O-])OC[C@H]3O[C@@H](N4C=NC5=C4N=CN=C5N)[C@H](OP(=O)([O-])[O-])[C@@H]3O)[C@@H](O)[C@H]2O)=C1
- CoA (MNXM727276; chebi:57287), C21H32N7O16P3S, charge -4, SMILES CC(C)(COP(=O)([O-])OP(=O)([O-])OC[C@H]1O[C@@H](N2C=NC3=C2N=CN=C3N)[C@H](O)[C@@H]1OP(=O)([O-])[O-])[C@@H](O)C(=O)NCCC(=O)NCCS
- fa11 (MNXM734130; seedM:cpd11431)
- H2O (WATER; mnx:WATER), H2O, charge 0, SMILES [H]O[H]

The same reaction in each source database:
- ModelSEED rxn05275 (b-ketoacyl synthetase (Iso-C17:0); KAS11): 12 NADPH + 17 H+ + 6 Malonyl-CoA + Isovaleryl-CoA = 5 H2O + 12 NADP + 7 CoA + 6 CO2 + fa11
